MNXR185712: reaction in the MetaNetX namespace

Reaction: quinoxaline-2-carboxyl adenylate (MNXM165099) + ACP (MNXM740696) = a quinoxaline-2-carboxyl-[aryl-carrier protein] (MNXM165100) + AMP (MNXM728294)
Not balanced or not checked.
Compounds:
- quinoxaline-2-carboxyl adenylate (MNXM165099; metacycM:CPD-18550), C19H17N7O8P, charge -1, SMILES NC1=NC=NC2=C1N=CN2[C@@H]1O[C@H](COP(=O)([O-])OC(=O)C2=NC3=CC=CC=C3N=C2)[C@@H](O)[C@H]1O
- ACP (MNXM740696; seedM:cpd11493)
- a quinoxaline-2-carboxyl-[aryl-carrier protein] (MNXM165100; metacycM:QXC-ACP), C23H29N5O9PS*2, charge -1, SMILES [*]N[C@@H](COP(=O)([O-])OCC(C)(C)[C@@H](O)C(=O)NCCC(=O)NCCSC(=O)C1=NC2=CC=CC=C2N=C1)C([*])=O
- AMP (MNXM728294; chebi:456215), C10H12N5O7P, charge -2, SMILES NC1=NC=NC2=C1N=CN2[C@@H]1O[C@H](COP(=O)([O-])[O-])[C@@H](O)[C@H]1O

The same reaction in each source database:
- ModelSEED rxn44413: ACP + quinoxaline-2-carboxyl adenylate = AMP + H+ + QXC-ACP
